Pathway: quercetin degradation
Organism: Mycobacterium bovis (strain ATCC BAA-935 / AF2122/97)

Class: Flavonoid metabolism

Member: Putative quercetin 2,3-dioxygenase Mb0187c, gene BQ2027_MB0187C, UniProt P65725, EC 1.13.11.24
  quercetin + O2 = 2-(3,4-dihydroxybenzoyloxy)-4,6-dihydroxybenzoate + CO [RHEA:15381]
  Cofactors: a divalent metal cation
  Function: Putative quercetin 2,3-dioxygenase.
